marneral synthase
Rhea reaction RHEA:31875

Enzyme classification: EC 5.4.99.53, marneral synthase
Equation: (S)-2,3-epoxysqualene = marneral
Left side:
- (S)-2,3-epoxysqualene: CHEBI:15441; formula C30H50O, charge 0; SMILES CC(C)=CCC/C(C)=C/CC/C(C)=C/CC/C=C(\C)CC/C=C(\C)CC[C@@H]1OC1(C)C
Right side:
- marneral: CHEBI:63465; formula C30H50O, charge 0; SMILES CC(C)=CCC/C(C)=C/CC/C(C)=C/CC[C@]1(C)[C@H](C)CCC(=C(C)C)[C@H]1CCC=O
Reaction SMILES (left to right): CC(C)=CCC/C(C)=C/CC/C(C)=C/CC/C=C(\C)CC/C=C(\C)CC[C@@H]1OC1(C)C>>CC(C)=CCC/C(C)=C/CC/C(C)=C/CC[C@]1(C)[C@H](C)CCC(=C(C)C)[C@H]1CCC=O
Status: approved, chemically balanced.
Gene Ontology function: GO:0034074 marneral synthase activity
Cross-references: KEGG R09913; MetaCyc RXN-9664

Enzymes curated in Swiss-Prot (1 proteins, 1 organisms):
- Arabidopsis thaliana (Mouse-ear cress): MRN1, Marneral synthase (Q9FJV8; experimental; PMID:16425307)

Literature: PMID:16425307
